Organism: Homo sapiens
Type: enzyme
EC: 3.1.3.48
Location: Membrane; Single-pass type I membrane protein
General function: Involved in phosphatase activity
Specific function: Tyrosine phosphatase which dephosphorylates or contributes to the dephosphorylation of CTNND1, FLT3, PDGFRB, MET, RET (variant MEN2A), KDR, LYN, SRC, MAPK1, MAPK3, EGFR, TJP1, OCLN, PIK3R1 and PIK3R2. Plays a role in cell adhesion, migration, proliferation and differentiation. Involved in vascular development. Regulator of macrophage adhesion and spreading. Positively affects cell-matrix adhesion. Positive regulator of platelet activation and thrombosis. Negative regulator of cell proliferation. Negative regulator of PDGF-stimulated cell migration; through dephosphorylation of PDGFR. Positive regulator of endothelial cell survival, as well as of VEGF-induced SRC and AKT activation; through KDR dephosphorylation. Negative regulator of EGFR signaling pathway; through EGFR dephosphorylation. Enhances the barrier function of epithelial junctions during reassembly. Negatively regulates T-cell receptor (TCR) signaling. Upon T-cell TCR activation, it is up-regulated and excluded from the immunological synapses, while upon T-cell-antigen presenting cells (APC) disengagement, it is no longer excluded and can dephosphorylate PLCG1 and LAT to down-regulate prolongation of signaling.
Domains: fn3 (PF00041), Y_phosphatase (PF00102)

## Reactions
Protein tyrosine phosphate + Water = protein tyrosine + Phosphate (experimental data)

## Associated metabolites
Phosphate; Water

## Pathways
Adherens junction (map04520)

## Gene Ontology
Biological process: negative regulation of cell proliferation; heart development; negative regulation of cell growth; negative regulation of T cell receptor signaling pathway; negative regulation of protein kinase B signaling cascade; platelet-derived growth factor receptor signaling pathway; vasculogenesis; negative regulation of vascular permeability; positive regulation of focal adhesion assembly; negative regulation of MAP kinase activity; negative regulation of epidermal growth factor receptor signaling pathway; contact inhibition; negative regulation of platelet-derived growth factor receptor signaling pathway; positive chemotaxis; positive regulation of protein kinase B signaling cascade; negative regulation of cell migration
Cellular component: cell-cell junction; integral to plasma membrane; cell surface; immunological synapse; ruffle membrane
Function: phosphatase activity; phosphoprotein phosphatase activity; phosphoric ester hydrolase activity; hydrolase activity; protein tyrosine phosphatase activity; catalytic activity; hydrolase activity, acting on ester bonds
Molecular function: protein tyrosine phosphatase activity
Process: protein amino acid dephosphorylation; dephosphorylation; phosphate metabolic process; phosphorus metabolic process; cellular metabolic process; metabolic process

## References
PMID 19159218, PMID 15489334, PMID 16554811, PMID 16335952, PMID 8483328, PMID 7937872, PMID 7994032, PMID 12089527

Protein: Receptor-type tyrosine-protein phosphatase eta (gene PTPRJ, UniProt Q12913, HMDBP08945, locus 11p11.2); also called CD148 antigen, DEP-1, Density-enhanced phosphatase 1, HPTP eta, Protein-tyrosine phosphatase eta, Protein-tyrosine phosphatase receptor type J, R-PTP-J, R-PTP-eta